A drug

Properties:
- Formula: C25H30N3O8. Cl
- Exact mass: 535.1721
- Mol weight: 535.97

Efficacy:
- Stimulant (central)

Name of this drug: Serdexmethylphenidate chloride (USAN)
KEGG drug D11401

Comment:
- Treatment of attention deficit hyperactivity disorder (ADHD)
- Product (mixture): D11989<US>

Cross-references:
- CAS: 1996626-30-2
- PubChem: 384585379
